Relations of Homo sapiens FARSA in HumanCyc, through Pathway Commons
These relations were computed from reaction records, so a cited paper may support only one of the underlying steps.

FARSA catalyses a step that follows the step catalysed by KYAT1 [PMID 7883047]; SLC3A2; SLC7A5.
FARSA catalyses a step that precedes the step catalysed by AK1; AK2 [PMID 5484814, 6182143, 11858721]; AK3; AK4; AK5 [PMID 10215863]; AK7; AK8; AMPD1 [PMID 1429593, 9857047, 11858721]; AMPD2 [PMID 1429593, 7646062, 9857047, 11858721, 15646034]; AMPD3 [PMID 1429593, 9857047, 11858721]; NT5C1A [PMID 8967393, 11133996]; NT5C1B [PMID 11690631, 11858721, 12750059]; NT5C2; NT5C3A; NT5E.